Pathway figure: A BRIEF OVERVIEW OF NITRIC OXIDE AND REACTIVE OXYGEN SPECIES SIGNALING IN HYPOXIA-INDUCED PULMONARY HYPERTENSION
Paper: A BRIEF OVERVIEW OF NITRIC OXIDE AND REACTIVE OXYGEN SPECIES SIGNALING IN HYPOXIA-INDUCED PULMONARY HYPERTENSION. Ariel Jaitovich, et al. Adv Exp Med Biol. ;967:71-81. PMC5863727, F2

Caption: Nitric oxide (NO) is generated from the oxidation of L-arginine to L-citrulline by endothelium Nitric Oxide Synthase (eNOS). NO diffuses into target cells such as smooth muscle cells to bind and activate soluble guanylate cyclase (sGC), which in turn generates cyclic GMP (cGMP) from GTP to promote vasodilation, and inhibit cell migration and proliferation. The signal is turned off upon cGMP hydrolysis to GMP by phosphodiesterase 5 (PDE5). Inhibition of this pathway is thought to contribute to the pathogenesis of pulmonary hypertension (PH). Increase NO biovailability through nitrite or nitrate delivery, stimulating sGC with Riociguat, or inhibiting PDE5 with Tadalafil all provides therapeutic means for the treatment of certain type of PH. See Text for details.
